DVU2819 regulon
Desulfovibrio vulgaris Hildenborough, RegPrecise 3

Biological process: Metabolite transport
Regulator family: TetR
Regulator locus tag: DVU2819
Regulog: DVU2819 - Desulfovibrionales
Regulator type: Transcription factor
Size: 4 genes in 1 operons
Method: comparative genomics reconstruction; positions are relative to the first gene's start codon

Regulated operons:
- DVU2818-acrA-DVU2816-DVU2815. Site: AACCGTACTGTACGGTC at -88 (score 6.2). Genes: DVU2818: hypothetical protein; acrA (DVU2817): efflux transporter, RND family, MFP subunit; DVU2816: RND efflux system, inner membrane transporter CmeB; DVU2815: RND efflux system, outer membrane lipoprotein, NodT family.
